# UCN3
Organism: Homo sapiens
Identifier: Q969E3
Protein name: Urocortin-3

Regulation collected from pathway and interaction resources:
1. E2F4 (Transcription factor E2F4) regulates transcription of UCN3 [HTRIdb; PMID 17531812]

Intercellular roles and location: ecm, intracellular, ligand, secreted